# O1a-O2a:*-C1y:C8y-C8y
KEGG reaction class RC00171 (atom-type changes at the reaction centre, the different atoms and the matched atoms)

Substrate-product pairs
* Phenol / Phenyl 5-phospho-alpha-D-ribofuranoside
* 4-Hydroxybenzoate / 4-(beta-D-Glucosyloxy)benzoate
* Quercetin / Quercitrin
* Quercetin / Isoquercitrin
* Quercetin / Quercimeritrin
* Estrone / Estrone glucuronide
* Sinapate / 4-O-beta-D-Glucosyl-sinapate
* Naringenin / Naringenin 7-O-beta-D-glucoside
* Hydroquinone / Arbutin
* Hydroquinone / Arbutin 6-phosphate
* Coniferyl alcohol / Coniferin
* Phloretin / Phlorizin
* 4-Coumarate / 4-O-beta-D-Glucosyl-4-hydroxycinnamate
* Biochanin A / Biochanin A-beta-D-glucoside
* Formononetin / Ononin
* Estradiol-17beta / Estradiol-17beta 3-glucuronide
* Daphnin / 7,8-Dihydroxycoumarin
* Salicin / Salicyl alcohol
* Alizarin / 1-Hydroxy-2-(beta-D-glucosyloxy)-9,10-anthraquinone
* Apigenin / Apigenin 7-O-beta-D-glucoside
* Flavonol / Flavonol 3-O-beta-D-glucoside
* Luteolin / Luteolin 7-O-glucuronide
* Luteolin / Luteolin 7-O-beta-D-glucoside
* Morphine / Morphine-3-glucuronide
* Scopolin / Scopoletin
* Syringin / Sinapyl alcohol
* Glycogenin / alpha-D-Glucosylglycogenin
* Hesperetin / Hesperidin
* Hesperetin / Hesperetin 7-O-glucoside
* Quercitrin / Quercetin 3-O-rhamnoside 7-O-glucoside

Reactions
* UDP-glucose + Phenol <=> UDP + Aryl beta-D-glucoside (R01240)
* UDP-glucose + 4-Hydroxybenzoate <=> UDP + 4-(beta-D-Glucosyloxy)benzoate (R01304)
* UDP-glucose + Quercetin <=> UDP + Isoquercitrin (R02158)
* Estrone + UDP-glucuronate <=> Estrone glucuronide + UDP (R02358)
* Quercitrin + H2O <=> L-Rhamnose + Quercetin (R02436)
* UDP-glucose + Coniferyl alcohol <=> UDP + Coniferin (R02594)
* Coniferin + H2O <=> Coniferyl alcohol + D-Glucose (R02595)
* UDP-glucose + Naringenin <=> UDP + Naringenin 7-O-beta-D-glucoside (R02897)
* UDP-glucose + Genistein <=> UDP + Genistin (R02932)
* UDP-glucose + 4-Coumarate <=> UDP + 4-O-beta-D-Glucosyl-4-hydroxycinnamate (R02951)
* Estradiol-17beta + UDP-glucuronate <=> Estradiol-17beta 3-glucuronide + UDP (R03091)
* UDP-glucose + Flavonol <=> UDP + Flavonol 3-O-beta-D-glucoside (R03267)
* UDP-glucose + 7,8-Dihydroxycoumarin <=> UDP + Daphnin (R03548)
* UDP-glucose + Salicyl alcohol <=> UDP + Salicin (R03558)
* UDP-glucose + Alizarin <=> UDP + 1-Hydroxy-2-(beta-D-glucosyloxy)-9,10-anthraquinone (R03573)
* UDP-glucose + Apigenin <=> UDP + Apigenin 7-O-beta-D-glucoside (R03574)
* UDP-glucose + Luteolin <=> UDP + Luteolin 7-O-beta-D-glucoside (R03588)
* UDP-glucuronate + Luteolin <=> UDP + Luteolin 7-O-glucuronide (R03589)
* UDP-glucose + Scopoletin <=> UDP + Scopolin (R03594)
* Syringin + H2O <=> Sinapyl alcohol + D-Glucose (R03604)
* UDP-glucose + Sinapyl alcohol <=> UDP + Syringin (R03605)
* UDP-glucose + Glycogenin <=> UDP + alpha-D-Glucosylglycogenin (R03681)
* UDP-glucose + trans-2-Hydroxycinnamate <=> UDP + trans-beta-D-Glucosyl-2-hydroxycinnamate (R03710)
* UDP-glucose + Anthocyanidin <=> UDP + Anthocyanidin 3-O-beta-D-glucoside (R03797)
* UDP-glucose + 4-Coumaryl alcohol <=> UDP + 4-Hydroxycinnamyl alcohol 4-D-glucoside (R04005)
* 4-Hydroxycinnamyl alcohol 4-D-glucoside + H2O <=> 4-Coumaryl alcohol + D-Glucose (R04006)
* UDP-glucose + Hydroxyanthraquinone <=> UDP + Glucosyloxyanthraquinone (R04108)
* 2-Methoxyestrone + UDP-glucuronate <=> 2-Methoxyestrone 3-glucuronide + UDP (R04353)
* 2-Methoxy-17beta-estradiol + UDP-glucuronate <=> 2-Methoxy-estradiol-17beta 3-glucuronide + UDP (R04354)
* cis-beta-D-Glucosyl-2-hydroxycinnamate + H2O <=> cis-2-Hydroxycinnamate + D-Glucose (R04998)
* Arbutin 6-phosphate + H2O <=> Hydroquinone + beta-D-Glucose 6-phosphate (R05133)
* Salicin 6-phosphate + H2O <=> Salicyl alcohol + beta-D-Glucose 6-phosphate (R05134)
* UDP-glucose + cis-p-Coumarate <=> 4'-O-beta-D-Glucosyl-cis-p-coumarate + UDP (R05324)
* UDP-glucose + Hydroquinone <=> UDP + Arbutin (R05769)
* UDP-glucose + Indoxyl <=> UDP + Indican (R06048)
* Pelargonidin + UDP-glucose <=> Pelargonidin 3-O-glucoside + UDP (R06534)
* Cyanidin + UDP-glucose <=> Cyanidin 3-O-glucoside + UDP (R06535)
* Delphinidin + UDP-glucose <=> Delphinidin 3-O-glucoside + UDP (R06536)
* Cyanidin 3-O-glucoside + UDP-glucose <=> Cyanidin 3,5-O-diglucoside + UDP (R06546)
* Cyanidin 3-O-(6-O-p-coumaroyl)glucoside + UDP-glucose <=> Cyanidin 3-O-(6-O-p-coumaroyl)glucoside-5-O-glucoside + UDP (R06547)
* Kaempferol + UDP-glucose <=> Kaempferol 3-O-glucoside + UDP (R06611)
* Jadomycin A <=> Jadomycin B (R06670)
* Novobiocic acid + dTDP-5-dimethyl-L-lyxose <=> Demethyldecarbamoylnovobiocin + dTDP (R06770)
* Chlorobiocic acid + dTDP-5-dimethyl-L-lyxose <=> Novclobiocin 105 + dTDP (R06773)
* Biochanin A + UDP-glucose <=> Biochanin A-beta-D-glucoside + UDP (R06795)
* Pelargonidin 3-O-rutinoside + UDP-glucose <=> Pelargonidin 3-O-rutinoside 5-O-beta-D-glucoside + UDP (R06803)
* Kaempferol + UDP-alpha-D-galactose <=> Kaempferol-3-O-galactoside + UDP (R06808)
* Quercetin + UDP-glucose <=> Quercimeritrin + UDP (R06810)
* Cyanidin 3-O-rutinoside + UDP-glucose <=> Cyanidin 3-O-rutinoside 5-O-beta-D-glucoside + UDP (R06819)
* Luteolin 7-O-[beta-D-glucuronosyl-(1->2)-beta-D-glucuronide] + UDP-glucuronate <=> Luteolin 7-O-[beta-D-glucuronosyl-(1->2)-beta-D-glucuronide]-4'-O-beta-D-glucuronide + UDP (R06828)
* Glycitein + UDP-glucose <=> Glycitin + UDP (R07718)
* Daidzein + UDP-glucose <=> Daidzin + UDP (R07720)
* Formononetin + UDP-glucose <=> Ononin + UDP (R07729)
* Ononin <=> Formononetin (R07733)
* Medicarpin + UDP-glucose <=> (-)-Medicocarpin + UDP (R07740)
* (-)-Medicocarpin <=> Medicarpin (R07743)
* (-)-Maackiain + UDP-glucose <=> Trifolirhizin + UDP (R07753)
* Trifolirhizin <=> (-)-Maackiain (R07756)
* Pelargonidin 3-O-glucoside + UDP-glucose <=> Pelargonin + UDP (R07874)
* Pelargonidin 3-O-(6-caffeoyl-beta-D-glucoside) + UDP-glucose <=> Pelargonidin 3-O-(6-caffeoyl-beta-D-glucoside) 5-O-beta-D-glucoside + UDP (R07875)
* Cyanidin <=> Cyanidin 5-O-glucoside (R07908)
* Cyanidin 5-O-glucoside <=> Cyanidin 3,5-O-diglucoside (R07909)
* Delphinidin 3-O-glucoside + UDP-glucose <=> Delphinidin 3,5-diglucoside + UDP (R07911)
* Delphinidin 3,5-diglucoside + UDP-glucose <=> Delphinidin 3,5,3'-triglucoside + UDP (R07912)
* Delphinidin 3-O-(6''-O-malonyl)-beta-D-glucoside + UDP-glucose <=> Delphinidin 3-O-(6''-O-malonyl)-beta-glucoside-3'-O-beta-glucoside + UDP (R07913)
* Delphinidin 3-O-(6''-O-malonyl)-beta-glucoside-3'-O-beta-glucoside + UDP-glucose <=> Ternatin C5 + UDP (R07914)
* Delphinidin 3-glucoside 5-caffoyl-glucoside + UDP-glucose <=> Albireodelphin + UDP (R07923)
* Naringenin chalcone + UDP-glucose <=> 2',4,4',6'-Tetrahydroxychalcone 4'-O-glucoside + UDP (R08006)
* Eriodictyol chalcone + UDP-glucose <=> 2',3,4,4',6'-Peptahydroxychalcone 4'-O-glucoside + UDP (R08007)
* Naringenin chalcone + UDP-glucose <=> Phlorizin chalcone + UDP (R08013)
* UDP-glucose + Hesperetin <=> UDP + Hesperetin 7-O-glucoside (R08021)
* Luteolin 7-O-[beta-D-glucuronosyl-(1->2)-beta-D-glucuronide]-4'-O-beta-D-glucuronide + H2O <=> Luteolin 7-O-[beta-D-glucuronosyl-(1->2)-beta-D-glucuronide] + D-Glucuronate (R08127)
* SN-38 + UDP-glucuronate <=> SN38 glucuronide + UDP (R08259)
* SN38 glucuronide + H2O <=> SN-38 + D-Glucuronate (R08260)
* Morphine + UDP-glucuronate <=> Morphine-3-glucuronide + UDP (R08262)
* UDP-glucose + Sinapate <=> UDP + 4-O-beta-D-Glucosyl-sinapate (R08533)
* Curcumin + UDP-glucose <=> Curcumin monoglucoside + UDP (R08813)
* Curcumin monoglucoside + UDP-glucose <=> Curcumin diglucoside + UDP (R08814)
* 2-Carboxy-2,3-dihydro-5,6-dihydroxyindole + UDP-glucose <=> cyclo-Dopa 5-O-glucoside + UDP (R08816)
* Betanidin + UDP-glucose <=> Betanin + UDP (R08822)

Pathways
* Ubiquinone and other terpenoid-quinone biosynthesis (rn00130)
* Steroid hormone biosynthesis (rn00140)
* Novobiocin biosynthesis (rn00401)
* Phenylpropanoid biosynthesis (rn00940)
* Flavonoid biosynthesis (rn00941)
* Anthocyanin biosynthesis (rn00942)
* Isoflavonoid biosynthesis (rn00943)
* Flavone and flavonol biosynthesis (rn00944)
* Stilbenoid, diarylheptanoid and gingerol biosynthesis (rn00945)
* Degradation of flavonoids (rn00946)
* Betalain biosynthesis (rn00965)
* Drug metabolism - cytochrome P450 (rn00982)
* Drug metabolism - other enzymes (rn00983)
* Biosynthesis of various plant secondary metabolites (rn00999)
* Biosynthesis of type II polyketide products (rn01057)
* Biosynthesis of enediyne antibiotics (rn01059)
* Metabolic pathways (rn01100)
* Biosynthesis of secondary metabolites (rn01110)

Orthologs
* glucuronosyltransferase [EC:2.4.1.17] (K00699)
* glycogenin [EC:2.4.1.186] (K00750)
* beta-glucosidase [EC:3.2.1.21] (K01188)
* beta-glucuronidase [EC:3.2.1.31] (K01195)
* 6-phospho-beta-glucosidase [EC:3.2.1.86] (K01222)
* 6-phospho-beta-glucosidase [EC:3.2.1.86] (K01223)
* beta-glucosidase [EC:3.2.1.21] (K05349)
* beta-glucosidase [EC:3.2.1.21] (K05350)
* flavonol 3-O-glucosyltransferase [EC:2.4.1.91] (K10757)
* anthocyanidin 3-O-glucoside 5-O-glucosyltransferase [EC:2.4.1.298] (K12338)
* coniferyl-alcohol glucosyltransferase [EC:2.4.1.111] (K12356)
* L-demethylnoviosyl transferase [EC:2.4.1.302] (K12711)
* anthocyanidin 3-O-glucosyltransferase [EC:2.4.1.115] (K12930)
* anthocyanidin 5,3-O-glucosyltransferase [EC:2.4.1.-] (K12938)
* anthocyanin 3'-O-beta-glucosyltransferase [EC:2.4.1.238] (K12939)
* chalcononaringenin 2'-O-glucosyltransferase [EC:2.4.1.-] (K13078)
* UDP-glucose glucosyltransferase [EC:2.4.1.-] (K13235)
* isoflavone 7-O-glucosyltransferase [EC:2.4.1.170] (K13263)
* kaempferol 3-O-beta-D-galactosyltransferase [EC:2.4.1.234] (K13269)
* betanidin 5-O-glucosyltransferase [EC:2.4.1.-] (K15774)
* betanidin 6-O-glucosyltransferase [EC:2.4.1.-] (K15775)
* cyclo-DOPA 5-O-glucosyltransferase [EC:2.4.1.-] (K15776)
* flavonol-3-O-rhamnosyltransferase [EC:2.4.1.-] (K15787)
* glycosyltransferase [EC:2.4.1.-] (K15929)
* D-olivosyltransferase (K15931)
* glycosyltransferase [EC:2.4.1.-] (K15964)
* cyanidin 3-O-glucoside 7-O-glucosyltransferase (acyl-glucose) [EC:2.4.1.300] (K17192)
* cyanidin 3-O-glucoside 5-O-glucosyltransferase (acyl-glucose) [EC:2.4.1.299] (K17194)
* 8-demethyltetracenomycin C L-rhamnosyltransferase [EC:2.4.1.331] (K19566)
* calicheamicin 3'-O-methyl-rhamnosyltransferase [EC:2.4.1.-] (K21263)
* chalcone 4'-O-glucosyltransferase [EC:2.4.1.286] (K21372)
* flavonol-3-O-L-rhamnoside-7-O-glucosyltransferase [EC:2.4.1.-] (K22771)
* phlorizin synthase [EC:2.4.1.357] (K22845)
* acylphloroglucinol glucosyltransferase [EC:2.4.1.358] (K22950)
* scopoletin glucosyltransferase [EC:2.4.1.128] (K23260)
* cyanidin 3-O-rutinoside 5-O-glucosyltransferase [EC:2.4.1.116] (K23261)
